Organism: Mus musculus

Receptors in cell-cell communication lists:
1. Ghr (Growth hormone receptor): listed by Cain 2020, CellChatDB v2, CellTalkDB, ConnectomeDB2025, Ding 2016, LIANA mouse consensus, NicheNet v1, Yuzwa 2016; [this ligand] signalling; secreted signaling; KEGG: mmu04060; inferred from the human pair; PMID 29063103, 12105275, 7862673, 1955498
2. Prlr (Prolactin receptor): listed by Cain 2020, CellChatDB v2, ConnectomeDB2025, LIANA mouse consensus, NicheNet v1, Yuzwa 2016; [this ligand] signalling; secreted signaling; inferred from the human pair; PMID 23192981, 7984244, 9556914

Ligand: Gh